Defective GGT1 in aflatoxin detoxification causes GLUTH

Organism: Homo sapiens
Source: Reactome R-HSA-9035968

To be excreted in urine, glutathione conjugates undergo several hydrolysis steps to form mercapturic acids which are readily excreted. The first step is the hydrolysis of a gamma-glutamyl residue from the conjugate catalysed by gamma-glutamyltransferases (GGTs). These are membrane-bound, heterodimeric enzymes composed of light and heavy peptide chains. Extracellular glutathione (GSH) or its conjugates can be hydrolysed to give cysteinylglycine (CG, or CG conjugates) and free glutamate (L-Glu). Hydrolysis of GSH provides cells with a local cysteine supply and contributes to intracellular GSH levels (Heisterkamp et al. 2008). Defects in GGT1 can cause glutathionuria (GLUTH; MIM:231950), an autosomal recessive disorder characterised by increased GSH concentration in the plasma and urine. Mutations that cause GLUTH can occur in both chains of the GGT1 dimer (Heisterkamp et al. 2008, Aoyama & Nakaki 2013).
Evidence (PubMed): 18357469, 24145751

Part of: Metabolic disorders of biological oxidation enzymes

Steps:

1. Defective GGT1 does not hydrolyse glutamate from AFXBO-SG, AFNBO-SG
Failed reaction: it does not take place, and no products form. Normal inputs: H2O + AFXBO-SG,AFNBO-SG
Takes place in: extracellular region
Defective catalyst: GGT1 mutants [plasma membrane], lacking its normal glutathione gamma-glutamate hydrolase (EC 3.4.19.13)
To be excreted in urine, glutathione conjugates undergo several hydrolysis steps to form mercapturic acids which are readily excreted. The first step is the hydrolysis of a gamma-glutamyl residue from the conjugate catalysed by gamma-glutamyltransferases (GGTs). These are membrane-bound, heterodimeric enzymes composed of light and heavy peptide chains. Aflatoxin conjugates (AFXBO-SG, AFNBO-SG) can be hydrolysed in this way. Defects in GGT1 can cause glutathionuria (GLUTH; MIM:231950), an autosomal recessive disorder characterised by increased GSH concentration in the plasma and urine. Mutations that cause GLUTH can occur in both chains of the GGT1 dimer. R107H and R107Q in the heavy chain play a significant role in substrate binding rather than catalysis (Ikeda et al. 1993). S451A, S452A, D423A and D423E mutations in the light, catalytic chain of GGT1 completely or almost completely result in loss of function of the enzyme (Ikeda et al. 1995, Ikeda et al. 1995b).
Where:
  AFXBO-SG,AFNBO-SG = any of AFNBO-SG, AFXBO-SG
  AFNBO-SG = Aflatoxin B1 endo glutathione conjugate
  AFXBO-SG = Aflatoxin B1 exo glutathione conjugate
  GGT1 mutants = any of GGT1(1-380) R107H, GGT1(1-380) R107Q, GGT1(381-569) D423A, GGT1(381-569) D423E, GGT1(381-569) S451A, GGT1(381-569) S452A
Evidence (PubMed): 7759490, 8095045, 7673200

Members (1): GGT1